Possible Homo sapiens genes, matched automatically to the figure's text: PRKAR2A, DYM, PRKAR1B, PRKACG, BCL2, PRKAR2B, MAPK8, PRKACA, PRKAR1A, BAD, MAPK10, MAPK9, TNFSF12, PRKACB, TNFSF10, FASLG, MAPK1, TNF, MAPK3

Caption: Apoptotic signaling during SMC response to injury. The figure shows divergent pathways resulting in control of apoptosis, leading to different outcomes. The extrinsic apoptosis pathway is stimulated by signals external to the SMC, whereas the intrinsic apoptosis pathway is stimulated by signals internal to the SMC nucleus and /or mitochondria. In the extrinsic pathway, apoptosis ligands activate caspases −8 and −10 or JNK. The intrinsic pathway is activated by DNA damage or genetic programs and induces the Apaf1-caspase−9 complex directly or through the release of cytochrome c. Both the internal and external pathways activate caspases−3, −5, and −7 to effect apoptosis. TNFα: tumor necrosis factorα; JNK: c-Jun N-terminal kinase; PKA: protein kinase A ; PI3K: phosphoinositide 3-kinase ; ERK: extracellular signal-regulated kinase; Cyto c: cytochrome c; Apaf1: apoptosis activating factor 1
Paper: Smooth Muscle Cell Signal Transduction: Implications of vascular biology for vascular surgeons. Akihito Muto, et al. J Vasc Surg. ;45(6S):15-24. PMC1939976, F3
Pathway figure: Apoptotic signaling during SMC response to injury
